One subsystem of Oliveira2022 - GSM Model of the Xylella fastidiosa’s_iMS508 (BioModels MODEL2205020002), a genome-scale metabolic model of Xylella fastidiosa: 14 reactions and 10 genes.

reaction | equation | compartment | EC | gene rule | PMID
2-Phospho-D-glycerate<=>Phosphoenolpyruvate+H2O | 2-Phospho-D-glycerate <-> Phosphoenolpyruvate + H2O | cytoplasmic | 4.2.1.11 | eno | -
ATP+Pyruvate+H2O=>AMP+Phosphoenolpyruvate+Orthophosphate | ATP + H2O + Pyruvate -> Phosphoenolpyruvate + AMP + Orthophosphate | cytoplasmic | 2.7.9.2 | B9J09_RS08375 | -
ATP+Acetate+CoA<=>AMP+Diphosphate+Acetyl-CoA | Acetate + CoA + ATP <-> Diphosphate + AMP + Acetyl-CoA | cytoplasmic | 6.2.1.1 | B9J09_RS03670 | -
(2R)-3-Sulfolactate+NAD+<=>3-Sulfopyruvate+NADH+H+ | (2R)-3-Sulfolactate + NAD+ <-> 3-Sulfopyruvate + NADH + H+ | cytoplasmic | 1.1.1.37, 1.1.1.337 | B9J09_RS08665 | -
O-Phospho-L-serine+H2O=>L-Serine+Orthophosphate | H2O + O-Phospho-L-serine -> L-Serine + Orthophosphate | periplasmic | 3.1.3.3 | B9J09_RS00940 | -
2-Phospho-D-glycerate<=>3-Phospho-D-glycerate | 2-Phospho-D-glycerate <-> 3-Phospho-D-glycerate | cytoplasmic | 5.4.2.12, 5.4.2.11 | gpmA | -
3-Phospho-D-glycerate+NAD+<=>3-Phosphonooxypyruvate+NADH+H+ | NAD+ + 3-Phospho-D-glycerate <-> 3-Phosphonooxypyruvate + NADH + H+ | cytoplasmic | 1.1.1.95 | B9J09_RS03885 | -
O-Phospho-L-serine+2-Oxoglutarate<=>3-Phosphonooxypyruvate+L-Glutamate | O-Phospho-L-serine + 2-Oxoglutarate <-> 3-Phosphonooxypyruvate + L-Glutamate | cytoplasmic | 2.6.1.52 | B9J09_RS03375 | -
Glutathione+Formaldehyde<=>S-(Hydroxymethyl)glutathione | Formaldehyde + Glutathione <-> S-(Hydroxymethyl)glutathione | cytoplasmic | 4.4.1.22 | - | -
D-Fructose1,6-bisphosphate<=>Glyceronephosphate+D-Glyceraldehyde3-phosphate | D-Fructose 1,6-bisphosphate <-> D-Glyceraldehyde 3-phosphate + Glycerone phosphate | cytoplasmic | 4.1.2.13 | B9J09_RS10365 | -
(S)-Malate+NAD+<=>Oxaloacetate+NADH+H+ | (S)-Malate + NAD+ <-> Oxaloacetate + NADH + H+ | cytoplasmic | 1.1.1.299, 1.1.1.37 | B9J09_RS08665 | -
O-Phospho-L-serine+H2O=>L-Serine+Orthophosphate | O-Phospho-L-serine + H2O -> L-Serine + Orthophosphate | cytoplasmic | 3.1.3.3 | B9J09_RS00940 | -
L-Serine+5,6,7,8-Tetrahydromethanopterin<=>5,10-Methylenetetrahydromethanopterin+Glycine+H2O | L-Serine + 5,6,7,8-Tetrahydromethanopterin <-> Glycine + 5,10-Methylenetetrahydromethanopterin + H2O | cytoplasmic | 2.1.2.1 | B9J09_RS09855 | -
5,10-Methylenetetrahydrofolate+Glycine+H2O<=>Tetrahydrofolate+L-Serine | 5,10-Methylenetetrahydrofolate + Glycine + H2O <-> L-Serine + Tetrahydrofolate | cytoplasmic | 2.1.2.1 | B9J09_RS09855 | -

Genes: eno, B9J09_RS08375, B9J09_RS03670, B9J09_RS08665, B9J09_RS00940, B9J09_RS09855, gpmA, B9J09_RS03885, B9J09_RS10365, B9J09_RS03375

Subsystem: Methane metabolism